Halofantrine (INN)
KEGG drug D08033

## Properties
- Formula: C26H30Cl2F3NO
- Exact mass: 499.1657
- Mol weight: 500.42

## Efficacy
- Antimalarial

## Interactions
- CYP inhibition: CYP2D6

## Class
- Metabolizing enzyme inhibitor
- DG01645  CYP2D6 inhibitor

## Classification
- Anatomical Therapeutic Chemical (ATC) classification > P ANTIPARASITIC PRODUCTS, INSECTICIDES AND REPELLENTS > P01 ANTIPROTOZOALS > P01B ANTIMALARIALS > P01BX Other antimalarials > P01BX01 Halofantrine
- Drug groups > Metabolizing enzyme inhibitor > DG01645  CYP2D6 inhibitor > DG01021  Halofantrine
- Antimicrobials > Antiparasitics > Antmalarials > Other antimalarials
- Drug metabolizing enzymes and transporters [br08309.html] > Drug metabolizing enzymes

## Comment
- Same as: C07634
- ATC code: P01BX01
- Chemical structure group: DG01021

## Cross-references
- CAS: 69756-53-2
- PubChem: 96024726
- ChEBI: 5612
- LigandBox: D08033
- J-GLOBAL: J18.879D
